MNXR132116: trans-cinnamate 4-monooxygenase

Reaction: 2-Fluoro-trans-cinnamate + H(+) + O2 + NADPH = 2-Fluoro-4-hydroxycinnamate + NADP(+) + H2O
Mass and charge balanced.
EC numbers: 1.14.14.91 (trans-cinnamate 4-monooxygenase)

The same reaction in each source database:
- SABIO-RK 13538: H+ + NADPH + O2 + 2-Fluoro-trans-cinnamate = H2O + NADP+ + 2-Fluoro-4-hydroxycinnamate
